EC 3.4.21.91: Flavivirin (BRENDA) (part 4 of 7)
Reaction: Selective hydrolysis of -Xaa-Xaa-/-Yaa- bonds in which each of the Xaa can be either Arg or Lys and Yaa can be either Ser or Ala

Kondo, M.Y.; Oliveira, L.C.; Okamoto, D.N.; de Araujo, M.R.; Duarte dos Santos, C.N.; Juliano, M.A.; Juliano, L.; Gouvea, I.E. Yellow fever virus NS2B/NS3 protease: hydrolytic properties and substrate specificity (2011), Biochem. Biophys. Res. Commun., 407, 640-644.
Organisms: Yellow fever virus
Substrates and products: FAEGRRGAAEVLQ + H2O -> FAEGRR + GAAEVLQ; KLAQRRVFHGVAQ + H2O -> KLAQRR + VFHGVAQ; MKTGRRGSANGKQ + H2O -> MKTGRR + GSANGKQ; o-aminobenzoyl-AGKKSAQ-N-(2,4-dinitrophenyl)-ethylenediamine + H2O -> o-aminobenzoyl-AGKK + SAQ-N-(2,4-dinitrophenyl)-ethylenediamine; o-aminobenzoyl-AGKRSAQ-N-(2,4-dinitrophenyl)-ethylenediamine + H2O -> o-aminobenzoyl-AGKR + SAQ-N-(2,4-dinitrophenyl)-ethylenediamine; o-aminobenzoyl-AGRKSAQ-N-(2,4-dinitrophenyl)-ethylenediamine + H2O -> o-aminobenzoyl-AGRK + SAQ-N-(2,4-dinitrophenyl)-ethylenediamine; o-aminobenzoyl-AGRRSAQ-N-(2,4-dinitrophenyl)-ethylenediamine + H2O -> o-aminobenzoyl-AGRR + SAQ-N-(2,4-dinitrophenyl)-ethylenediamine; o-aminobenzoyl-AKKKSQ-N-(2,4-dinitrophenyl)-ethylenediamine + H2O -> o-aminobenzoyl-AKKK + SQ-N-(2,4-dinitrophenyl)-ethylenediamine; o-aminobenzoyl-AKKRSQ-N-(2,4-dinitrophenyl)-ethylenediamine + H2O -> o-aminobenzoyl-AKKR + SQ-N-(2,4-dinitrophenyl)-ethylenediamine; o-aminobenzoyl-AKRKSQ-N-(2,4-dinitrophenyl)-ethylenediamine + H2O -> o-aminobenzoyl-AKRK + SQ-N-(2,4-dinitrophenyl)-ethylenediamine; o-aminobenzoyl-AKRRSQ-N-(2,4-dinitrophenyl)-ethylenediamine + H2O -> o-aminobenzoyl-AKRR + SQ-N-(2,4-dinitrophenyl)-ethylenediamine; o-aminobenzoyl-ARKKSQ-N-(2,4-dinitrophenyl)-ethylenediamine + H2O -> o-aminobenzoyl-ARKK + SQ-N-(2,4-dinitrophenyl)-ethylenediamine; o-aminobenzoyl-ARKRSQ-N-(2,4-dinitrophenyl)-ethylenediamine + H2O -> o-aminobenzoyl-ARKR + SQ-N-(2,4-dinitrophenyl)-ethylenediamine; o-aminobenzoyl-ARRKSQ-N-(2,4-dinitrophenyl)-ethylenediamine + H2O -> o-aminobenzoyl-ARRK + SQ-N-(2,4-dinitrophenyl)-ethylenediamine; o-aminobenzoyl-ARRRSQ-N-(2,4-dinitrophenyl)-ethylenediamine + H2O -> o-aminobenzoyl-ARRR + SQ-N-(2,4-dinitrophenyl)-ethylenediamine; o-aminobenzoyl-KKRSSKQ-N-(2,4-dinitrophenyl)-ethylenediamine + H2O -> o-aminobenzoyl-KKR + SSKQ-N-(2,4-dinitrophenyl)-ethylenediamine; o-aminobenzoyl-KRRSSKQ-N-(2,4-dinitrophenyl)-ethylenediamine + H2O -> o-aminobenzoyl-KRR + SSKQ-N-(2,4-dinitrophenyl)-ethylenediamine; RIFGRRSIPVNEQ + H2O -> RIFGRR + SIPVNEQ; SAAQRRGRIGRNQ + H2O -> SAAQRRGRIGRNQ; SSRKRRSHDVLTQ + H2O -> SSRKRR + SHDVLTQ; VRGARRSGDVLWQ + H2O -> VRGARR + SGDVLWQ
Metals and ions: NaCl (kcat/Km values decrease by adding NaCl up to 100 mM. This results from the systematic increase in Km values with the increase in NaCl concentration in the range 1 to 10 mM)
KM: 0.00013 mM for o-aminobenzoyl-ARKKSQ-N-(2,4-dinitrophenyl)-ethylenediamine (pH 9.0, 37°C); 0.0006 mM for o-aminobenzoyl-AKRKSQ-N-(2,4-dinitrophenyl)-ethylenediamine (pH 9.0, 37°C); 0.0015 mM for o-aminobenzoyl-ARRKSQ-N-(2,4-dinitrophenyl)-ethylenediamine (pH 9.0, 37°C); 0.002 mM for o-aminobenzoyl-AKRRSQ-N-(2,4-dinitrophenyl)-ethylenediamine (pH 9.0, 37°C); 0.0021 mM for o-aminobenzoyl-KRRSSKQ-N-(2,4-dinitrophenyl)-ethylenediamine (pH 9.0, 37°C); 0.0022 mM for SSRKRRSHDVLTQ (pH 9.0, 37°C); 0.0025 mM for MKTGRRGSANGKQ (pH 9.0, 37°C); 0.0027 mM for KLAQRRVFHGVAQ (pH 9.0, 37°C); 0.005 mM for o-aminobenzoyl-AGRKSAQ-N-(2,4-dinitrophenyl)-ethylenediamine (pH 9.0, 37°C); 0.0066 mM for o-aminobenzoyl-AKKKSQ-N-(2,4-dinitrophenyl)-ethylenediamine (pH 9.0, 37°C); 0.0073 mM for o-aminobenzoyl-AGKRSAQ-N-(2,4-dinitrophenyl)-ethylenediamine (pH 9.0, 37°C); 0.0076 mM for o-aminobenzoyl-AKKRSQ-N-(2,4-dinitrophenyl)-ethylenediamine (pH 9.0, 37°C); 0.0085 mM for VRGARRSGDVLWQ (pH 9.0, 37°C); 0.0087 mM for o-aminobenzoyl-AGKKSAQ-N-(2,4-dinitrophenyl)-ethylenediamine (pH 9.0, 37°C); 0.0088 mM for SAAQRRGRIGRNQ (pH 9.0, 37°C); 0.0096 mM for o-aminobenzoyl-ARRRSQ-N-(2,4-dinitrophenyl)-ethylenediamine (pH 9.0, 37°C); 0.012 mM for o-aminobenzoyl-KKRSSKQ-N-(2,4-dinitrophenyl)-ethylenediamine (pH 9.0, 37°C); 0.014 mM for o-aminobenzoyl-ARKRSQ-N-(2,4-dinitrophenyl)-ethylenediamine (pH 9.0, 37°C); 0.015 mM for FAEGRRGAAEVLQ (pH 9.0, 37°C); 0.02 mM for o-aminobenzoyl-AGRRSAQ-N-(2,4-dinitrophenyl)-ethylenediamine (pH 9.0, 37°C); 0.02 mM for RIFGRRSIPVNEQ (pH 9.0, 37°C)
kcat: 0.001 s-1 for o-aminobenzoyl-AGKKSAQ-N-(2,4-dinitrophenyl)-ethylenediamine (pH 9.0, 37°C); 0.001 s-1 for FAEGRRGAAEVLQ (pH 9.0, 37°C); 0.002 s-1 for o-aminobenzoyl-ARKKSQ-N-(2,4-dinitrophenyl)-ethylenediamine (pH 9.0, 37°C); 0.003 s-1 for KLAQRRVFHGVAQ (pH 9.0, 37°C); 0.004 s-1 for o-aminobenzoyl-AKKKSQ-N-(2,4-dinitrophenyl)-ethylenediamine (pH 9.0, 37°C); 0.005 s-1 for o-aminobenzoyl-AGRKSAQ-N-(2,4-dinitrophenyl)-ethylenediamine (pH 9.0, 37°C); 0.005 s-1 for o-aminobenzoyl-ARRKSQ-N-(2,4-dinitrophenyl)-ethylenediamine (pH 9.0, 37°C); 0.005 s-1 for RIFGRRSIPVNEQ (pH 9.0, 37°C); 0.01 s-1 for o-aminobenzoyl-AGKRSAQ-N-(2,4-dinitrophenyl)-ethylenediamine (pH 9.0, 37°C); 0.012 s-1 for o-aminobenzoyl-AKRKSQ-N-(2,4-dinitrophenyl)-ethylenediamine (pH 9.0, 37°C); 0.012 s-1 for MKTGRRGSANGKQ (pH 9.0, 37°C); 0.012 s-1 for o-aminobenzoyl-KKRSSKQ-N-(2,4-dinitrophenyl)-ethylenediamine (pH 9.0, 37°C); 0.016 s-1 for SAAQRRGRIGRNQ (pH 9.0, 37°C); 0.025 s-1 for o-aminobenzoyl-KRRSSKQ-N-(2,4-dinitrophenyl)-ethylenediamine (pH 9.0, 37°C); 0.026 s-1 for o-aminobenzoyl-AKRRSQ-N-(2,4-dinitrophenyl)-ethylenediamine (pH 9.0, 37°C); 0.041 s-1 for VRGARRSGDVLWQ (pH 9.0, 37°C); 0.06 s-1 for o-aminobenzoyl-ARKRSQ-N-(2,4-dinitrophenyl)-ethylenediamine (pH 9.0, 37°C); 0.061 s-1 for o-aminobenzoyl-AGRRSAQ-N-(2,4-dinitrophenyl)-ethylenediamine (pH 9.0, 37°C); 0.069 s-1 for SSRKRRSHDVLTQ (pH 9.0, 37°C); 0.097 s-1 for o-aminobenzoyl-AKKRSQ-N-(2,4-dinitrophenyl)-ethylenediamine (pH 9.0, 37°C); 0.12 s-1 for o-aminobenzoyl-ARRRSQ-N-(2,4-dinitrophenyl)-ethylenediamine (pH 9.0, 37°C)
kcat/KM: 0.07 mM-1 s-1 for FAEGRRGAAEVLQ (pH 9.0, 37°C); 0.11 mM-1 s-1 for o-aminobenzoyl-AGKKSAQ-N-(2,4-dinitrophenyl)-ethylenediamine (pH 9.0, 37°C); 0.25 mM-1 s-1 for RIFGRRSIPVNEQ (pH 9.0, 37°C); 0.6 mM-1 s-1 for o-aminobenzoyl-AKKKSQ-N-(2,4-dinitrophenyl)-ethylenediamine (pH 9.0, 37°C); 1 mM-1 s-1 for o-aminobenzoyl-AGRKSAQ-N-(2,4-dinitrophenyl)-ethylenediamine (pH 9.0, 37°C); 1 mM-1 s-1 for o-aminobenzoyl-KKRSSKQ-N-(2,4-dinitrophenyl)-ethylenediamine (pH 9.0, 37°C); 1.1 mM-1 s-1 for KLAQRRVFHGVAQ (pH 9.0, 37°C); 1.37 mM-1 s-1 for o-aminobenzoyl-AGKRSAQ-N-(2,4-dinitrophenyl)-ethylenediamine (pH 9.0, 37°C); 1.8 mM-1 s-1 for SAAQRRGRIGRNQ (pH 9.0, 37°C); 3.04 mM-1 s-1 for o-aminobenzoyl-AGRRSAQ-N-(2,4-dinitrophenyl)-ethylenediamine (pH 9.0, 37°C); 3.33 mM-1 s-1 for o-aminobenzoyl-ARRKSQ-N-(2,4-dinitrophenyl)-ethylenediamine (pH 9.0, 37°C); 4.08 mM-1 s-1 for o-aminobenzoyl-ARKRSQ-N-(2,4-dinitrophenyl)-ethylenediamine (pH 9.0, 37°C); 4.8 mM-1 s-1 for VRGARRSGDVLWQ (pH 9.0, 37°C); 4.8 mM-1 s-1 for MKTGRRGSANGKQ (pH 9.0, 37°C); 11.9 mM-1 s-1 for o-aminobenzoyl-KRRSSKQ-N-(2,4-dinitrophenyl)-ethylenediamine (pH 9.0, 37°C); 12.5 mM-1 s-1 for o-aminobenzoyl-ARRRSQ-N-(2,4-dinitrophenyl)-ethylenediamine (pH 9.0, 37°C); 12.8 mM-1 s-1 for o-aminobenzoyl-AKKRSQ-N-(2,4-dinitrophenyl)-ethylenediamine (pH 9.0, 37°C); 13 mM-1 s-1 for o-aminobenzoyl-AKRRSQ-N-(2,4-dinitrophenyl)-ethylenediamine (pH 9.0, 37°C); 18.16 mM-1 s-1 for o-aminobenzoyl-ARKKSQ-N-(2,4-dinitrophenyl)-ethylenediamine (pH 9.0, 37°C); 20 mM-1 s-1 for o-aminobenzoyl-AKRKSQ-N-(2,4-dinitrophenyl)-ethylenediamine (pH 9.0, 37°C); 31.4 mM-1 s-1 for SSRKRRSHDVLTQ (pH 9.0, 37°C)
pH optimum: 9.2
pH range: 7-10.5 (enzyme retains more than 90% of its initial protease activity); 7 (Km value increases 5times when pH range is lowered from 8.5 to 7)
Temperature optimum: 37 °C
Names used: YFV NS2B/NS3 protease

Condotta, S.A.; Martin, M.M.; Boutin, M.; Jean, F. Detection and in-cell selectivity profiling of the full-length West Nile virus NS2B/NS3 serine protease using membrane-anchored fluorescent substrates (2010), Biol. Chem., 391, 549-559.
Organisms: West Nile virus
Substrates and products: DSSTKRGGSW + H2O -> DSSTKR + GGSW (each substrate plasmid contains the ER membrane-anchoring domain, a specific cleavage sequence that includes the P6-P1 P19-P49 residues and a fluorescent reporter group (DsRed)); KPGLKRGGAK + H2O -> KPGLKR + GGAK (each substrate plasmid contains the ER membrane-anchoring domain, a specific cleavage sequence that includes the P6-P1 P19-P49 residues and a fluorescent reporter group (DsRed)); the substrate that corresponds to the NS4B/NS5 junction site is cleaved in trans, whereas the remaining substrates that correspond to the NS2A/NS2B,NS2B/NS3, and NS3/NS4A proprotein junction sites are poorly processed in trans under experimental conditions
Variants: S135A (inactive mutant)
Cloning: expressed in Human hepatocellular carcinoma cells (Huh7 cells)
Application: molecular biology (it is demonstrated that the WNV NS2B/NS3pro-hel is an active endoproteolytic enzyme at the ER membrane and the in-cell selectivity profiling of the membrane-anchored flaviviral protease is reported)
Names used: NS2B/NS3 serine protease

Phong, W.Y.; Moreland, N.J.; Lim, S.P.; Wen, D.; Paradkar, P.N.; Vasudevan, S.G. Dengue protease activity: the structural integrity and interaction of NS2B with NS3 protease and its potential as a drug target (2011), Biosci. Rep., 31, 399-409.
Organisms: Dengue virus type 2
Stability: various truncations and mutations in the cNS2B sequence show that conformational integrity of the entire 47 amino acids is critical for protease activity. DENV-2 NS3 protease can be pulled-down and is trans-activated by cNS2B cofactors from DENV-1, -3, -4, and West Nile Virus
Cloning: expressed in HEK293 cells
Application: medicine (to validate NS2B as a potential target in allosteric inhibitor development, a cNS2B specific human monoclonal antibody (3F10) is used. 3F10 disrupts the interaction between cNS2B and NS3 in vitro and reduces DENV viral replication in HEK293 cells)
Names used: NS3 proteinase

Lim, H.A.; Joy, J.; Hill, J.; San Brian Chia, C. Novel agmatine and agmatine-like peptidomimetic inhibitors of the West Nile virus NS2B/NS3 serine protease (2011), Eur. J. Med. Chem., 46, 3130-3134.
Organisms: West Nile virus
Substrates and products: Pyr-RTKR-7-amido-4-methylcoumarin + H2O -> ?
Inhibitors (-): N-[(2S)-6-amino-1-([(2S)-6-amino-1-[(3R)-3-(carbamimidamidomethyl)pyrrolidin-1-yl]-1-oxohexan-2-yl]amino)-1-oxohexan-2-yl]-2-(biphenyl-4-yl)acetamide; N-[(2S)-6-amino-1-([(2S)-6-amino-1-[(3S)-3-(carbamimidamidomethyl)pyrrolidin-1-yl]-1-oxohexan-2-yl]amino)-1-oxohexan-2-yl]-2-(biphenyl-4-yl)acetamide; N-[(2S)-6-amino-1-([(2S)-6-amino-1-[4-(carbamimidamidomethyl)piperidin-1-yl]-1-oxohexan-2-yl]amino)-1-oxohexan-2-yl]-2-(biphenyl-4-yl)acetamide; N2-(biphenyl-4-ylacetyl)-L-lysyl-N-(4-carbamimidamidobutyl)-L-lysinamide; N2-(biphenyl-4-ylacetyl)-L-lysyl-N-(trans-4-carbamimidamidocyclohexyl)-L-lysinamide; N2-(biphenyl-4-ylacetyl)-L-lysyl-N-[(2E)-4-carbamimidamidobut-2-en-1-yl]-L-lysinamide; N2-(biphenyl-4-ylcarbonyl)-L-lysyl-N-(2-carbamimidamidoethyl)-L-lysinamide; N2-(biphenyl-4-ylcarbonyl)-L-lysyl-N-(3-carbamimidamidopropyl)-L-lysinamide; N2-(biphenyl-4-ylcarbonyl)-L-lysyl-N-(5-carbamimidamidopentyl)-L-lysinamide; N2-acetyl-L-lysyl-N-(4-carbamimidamidobutyl)-L-lysinamide
IC50: 0.0047 mM for N2-(biphenyl-4-ylacetyl)-L-lysyl-N-(4-carbamimidamidobutyl)-L-lysinamide (pH 8.0, 37°C); 0.0182 mM for N2-acetyl-L-lysyl-N-(4-carbamimidamidobutyl)-L-lysinamide (pH 8.0, 37°C); 0.02 mM for N-[(2S)-6-amino-1-([(2S)-6-amino-1-[(3S)-3-(carbamimidamidomethyl)pyrrolidin-1-yl]-1-oxohexan-2-yl]amino)-1-oxohexan-2-yl]-2-(biphenyl-4-yl)acetamide (pH 8.0, 37°C); 0.0612 mM for N2-(biphenyl-4-ylacetyl)-L-lysyl-N-[(2E)-4-carbamimidamidobut-2-en-1-yl]-L-lysinamide (pH 8.0, 37°C); 0.1 mM for N2-(biphenyl-4-ylcarbonyl)-L-lysyl-N-(5-carbamimidamidopentyl)-L-lysinamide (pH 8.0, 37°C, value above); 0.1 mM for N2-(biphenyl-4-ylcarbonyl)-L-lysyl-N-(3-carbamimidamidopropyl)-L-lysinamide (pH 8.0, 37°C, value above); 0.1 mM for N2-(biphenyl-4-ylcarbonyl)-L-lysyl-N-(2-carbamimidamidoethyl)-L-lysinamide (pH 8.0, 37°C, value above); 0.1 mM for N2-(biphenyl-4-ylacetyl)-L-lysyl-N-(trans-4-carbamimidamidocyclohexyl)-L-lysinamide (pH 8.0, 37°C, value above); 0.1 mM for N-[(2S)-6-amino-1-([(2S)-6-amino-1-[4-(carbamimidamidomethyl)piperidin-1-yl]-1-oxohexan-2-yl]amino)-1-oxohexan-2-yl]-2-(biphenyl-4-yl)acetamide (pH 8.0, 37°C, value above); 0.1 mM for N-[(2S)-6-amino-1-([(2S)-6-amino-1-[(3R)-3-(carbamimidamidomethyl)pyrrolidin-1-yl]-1-oxohexan-2-yl]amino)-1-oxohexan-2-yl]-2-(biphenyl-4-yl)acetamide (pH 8.0, 37°C, value above)
Names used: NS2B/NS3 serine protease

Frimayanti, N.; Chee, C.F.; Zain, S.M.; Rahman, N.A. Design of new competitive dengue ns2b/ns3 protease inhibitors-a computational approach (2011), Int. J. Mol. Sci., 12, 1089-1100.
Organisms: Dengue virus
Inhibitors (-): 4-hydroxypanduratin; panduratin A; [4-methyl-5-(3-methylbut-2-en-1-yl)-6-phenylcyclohex-3-en-1-yl](2,4,6-trimethoxyphenyl)methanone; [5-(3-methylbut-2-en-1-yl)-6-phenylcyclohex-3-en-1-yl](2,4,6-trimethoxyphenyl)methanone; [6-(4-methoxyphenyl)-4-methyl-5-(3-methylbut-2-en-1-yl)cyclohex-3-en-1-yl](2,4,6-trimethoxyphenyl)methanone
Ki: 0.01984 mM for [4-methyl-5-(3-methylbut-2-en-1-yl)-6-phenylcyclohex-3-en-1-yl](2,4,6-trimethoxyphenyl)methanone (pH and temperature not specified in the publication); 0.021 mM for 4-hydroxypanduratin (pH and temperature not specified in the publication); 0.02436 mM for [5-(3-methylbut-2-en-1-yl)-6-phenylcyclohex-3-en-1-yl](2,4,6-trimethoxyphenyl)methanone (pH and temperature not specified in the publication); 0.025 mM for panduratin A (pH and temperature not specified in the publication); 0.03968 mM for [6-(4-methoxyphenyl)-4-methyl-5-(3-methylbut-2-en-1-yl)cyclohex-3-en-1-yl](2,4,6-trimethoxyphenyl)methanone (pH and temperature not specified in the publication)
Names used: NS2B-3 proteinase

de la Cruz, L.; Nguyen, T.H.; Ozawa, K.; Shin, J.; Graham, B.; Huber, T.; Otting, G. Binding of Low Molecular Weight Inhibitors Promotes Large Conformational Changes in the Dengue Virus NS2B-NS3 Protease: Fold Analysis by Pseudocontact Shifts (2011), J. Am. Chem. Soc., 133, 19205-19215.
Organisms: Dengue virus type 2
Inhibitors (-): 4-guanidino-benzoic acid 4-nitrophenyl ester (the fold of Dengue NS2B-NS3pro in solution with and without bound inhibitor by nuclear magnetic resonance spectroscopy is analyzed. Multiple paramagnetic lanthanide tags are attached to different sites to generate pseudocontact shifts (PCS). The PCSs show, that in the presence of a positively charged low-molecular weight inhibitor, the enzyme assumes a closed state that is very similar to the closed state previously observed for the West Nile virus protease. To assess the open state, a binding site for a Gd3+ complex is created and paramagnetic relaxation enhancements is measured. The results show that the specific open conformation displayed in the crystal of DEN NS2B-NS3pro is barely populated in solution); 5-methyl-2-[4-[(4-[[4-(4-methyl-4,5-dihydro-1H-imidazol-3-ium-2-yl)phenyl]amino]-4a,8a-dihydrophthalazin-1-yl)amino]phenyl]-4,5-dihydro-1H-imidazol-3-ium; benzoyl-Nle-Lys-Arg-Arg
Variants: K117R/T122R (mutant is analyzed by 15N-HSQC spectra with and without inhibitor 4-guanidino-benzoic acid-4-nitrophenyl ester); K15A (autocleavage detected by SDS-PAGE is supressed); 16 possible mutants bearing and an exchanged Ile to Val are analyzed by 15N-HSQC spectra with and without inhibitor 4-guanidino-benzoic acid-4-nitrophenyl ester; 7 Ser to Ala mutants are analyzed by 15N-HSQC spectra with and without inhibitor 4-guanidino-benzoic acid-4-nitrophenyl ester
Cloning: the dengue 2 NS2B-NS3pro construct contains 255 residues, including a (Gly)4-Ser-(Gly)4 linker between NS2B (47 residues) and NS3pro (185 residues). In addition, it contains a His-tag at the C-terminus and the T7 gene 10 N-terminal peptide MASMTG at the N-terminus followed by a two-residue cloning artifact (LE), resulting in a 27 kDa protein. To suppress slow autocleavage detected by SDS-PAGE, most samples have the mutation Lys15Ala which cause no significant changes in the appearance of the NMR spectra. Protein is expressed in Escherichia coli
Renaturation: using Ni-NTA spin columns
Names used: NS2B-NS3 protease

Luo, D.; Wei, N.; Doan, D.N.; Paradkar, P.N.; Chong, Y.; Davidson, A.D.; Kotaka, M.; Lescar, J.; Vasudevan, S.G. Flexibility between the protease and helicase domains of the dengue virus NS3 protein conferred by the linker region and its functional implications (2010), J. Biol. Chem., 285, 18817-18827.
Organisms: Dengue virus type 2, Dengue virus type 4
Protein: Q2YHF0 [Dengue virus type 4]
Variants: mutation in the 11-amino acid linker region (169-179): a Gly residue before Pro174 is introduced in DENV4 NS2B18NS3: The mutant protein having a glycine insertion in its linker region adopts another conformation where the protease domain has not rotated by an angle of 161° relative to the helicase domain [Dengue virus type 4]; P176G (mutation in the 11-amino acid linker region (169-179): a 70% reduction in luciferase reporter signal and a similar reduction in the level of viral RNA synthesis are observed) [Dengue virus type 2]
Crystal structure: the identification of an alternative stable conformation for the full-length NS2B18NS3 protein is reported. In this second conformation refined to a resolution of 2.2 A, the protease domain has rotated by an angle of 161° relative to the helicase domain [Dengue virus type 4]
Names used: NS2B18NS3 (NS3 protein covalently attached to 18 residues of the N22B cofactor region) [Dengue virus type 2, Dengue virus type 4]

Salaemae, W.; Junaid, M.; Angsuthanasombat, C.; Katzenmeier, G. Structure-guided mutagenesis of active site residues in the dengue virus two-component protease NS2B-NS3 (2010), J. Biomed. Sci., 17, 68.
Organisms: Dengue virus
Substrates and products: Boc-Gly-Arg-Arg-4-methylcoumaryl-7-amide + H2O -> Boc-Gly-Arg-Arg + 7-amino-4-methylcoumarin
Variants: D129A (mutant shows 39fold reduction in catalytic efficacy compared to wild-type); G133A (mutant shows 10fold reduced catalytic activity); G151A (inactive enzyme); I165A (mutant shows a drastic decrease in catalytic efficacy and a drastic increase in Km); L115A (mutant shows activity comparable to wild-type); N152A (mutant shows no a complete inactivation but a 60fold reduced catalytic activity); S163A (mutant shows 12fold reduction in catalytic efficacy compared to wild-type); T134A (mutant shows 2.2fold reduction in catalytic efficacy compared to wild-type); Y150A (inactive enzyme)
pH range: 9 (assay at)
Temperature optimum: 37 °C (assay at)
Cloning: expressed in Escherichia coli
Purification: metal affinity chromatography and gel filtration
Names used: NS2B/NS3 proteinase

Frecer, V.; Miertus, S. Design, structure-based focusing and in silico screening of combinatorial library of peptidomimetic inhibitors of Dengue virus NS2B-NS3 protease (2010), J. Comput. Aided Mol. Des., 24, 195-212.
Organisms: Dengue virus type 2
Inhibitors (-): Bz-Nle-(3-amino)-Phe-(3-imino)-Phe-(3,4-dimethoxy)-Phe; Bz-Nle-(3-guanidino)-Phe-(4-guanidino)-Phe-(4-guanidino)-Phe; Bz-Nle-(4-amino)-Phe-(3-guanidino)-Phe-(4-amino)-Phe; Bz-Nle-(4-amino)-Phe-(3-guanidino)-Phe-Arg; Bz-Nle-(4-amino)-Phe-(3-imino)-Phe-Arg; Bz-Nle-(4-amino)-Phe-(4-guanidino)-Phe-Trp; Bz-Nle-Arg-(3-guanidino)-Phe-(4-amino)-Phe; Bz-Nle-His-(3-guanidino)-Phe-(4-guanidino)-Phe; Bz-Nle-His-(3-guanidino)-Phe-beta-(2-naphthyl)-Ala; Bz-Nle-His-(3-imino)-Phe-Arg; Bz-Nle-His-(4-guanidino)-Phe-(4-guanidino)-Phe; Bz-Nle-His-(4-guanidino)-Phe-Trp; Bz-Nle-homo-His-(3-guanidino)-Phe-(4-guanidino)-Phe; Bz-Nle-homoHis-(3-guanidino)-Phe-Arg; Bz-Nle-homoHis-(4-guanidino)-Phe-(4-phenyl)-Phe; Bz-Nle-Lys-Arg-Trp
Ki: 0.0001 mM for Bz-Nle-His-(3-guanidino)-Phe-(4-guanidino)-Phe (predicted inhibition constant, pH and temperature not specified in the publication); 0.0002 mM for Bz-Nle-(4-amino)-Phe-(3-guanidino)-Phe-(4-amino)-Phe (predicted inhibition constant, pH and temperature not specified in the publication); 0.0005 mM for Bz-Nle-homo-His-(3-guanidino)-Phe-(4-guanidino)-Phe (predicted inhibition constant, pH and temperature not specified in the publication); 0.0008 mM for Bz-Nle-His-(3-guanidino)-Phe-beta-(2-naphthyl)-Ala (predicted inhibition constant, pH and temperature not specified in the publication); 0.0009 mM for Bz-Nle-His-(4-guanidino)-Phe-Trp (predicted inhibition constant, pH and temperature not specified in the publication); 0.0013 mM for Bz-Nle-(3-amino)-Phe-(3-imino)-Phe-(3,4-dimethoxy)-Phe (predicted inhibition constant, pH and temperature not specified in the publication); 0.0014 mM for Bz-Nle-homoHis-(4-guanidino)-Phe-(4-phenyl)-Phe (predicted inhibition constant, pH and temperature not specified in the publication); 0.0015 mM for Bz-Nle-Arg-(3-guanidino)-Phe-(4-amino)-Phe (predicted inhibition constant, pH and temperature not specified in the publication); 0.0016 mM for Bz-Nle-Lys-Arg-Trp (predicted inhibition constant, pH and temperature not specified in the publication); 0.0017 mM for Bz-Nle-His-(3-imino)-Phe-Arg (predicted inhibition constant, pH and temperature not specified in the publication); 0.0017 mM for Bz-Nle-(4-amino)-Phe-(3-imino)-Phe-Arg (predicted inhibition constant, pH and temperature not specified in the publication); 0.0018 mM for Bz-Nle-His-(4-guanidino)-Phe-(4-guanidino)-Phe (predicted inhibition constant, pH and temperature not specified in the publication); 0.0018 mM for Bz-Nle-(4-amino)-Phe-(4-guanidino)-Phe-Trp (predicted inhibition constant, pH and temperature not specified in the publication); 0.0018 mM for Bz-Nle-(3-guanidino)-Phe-(4-guanidino)-Phe-(4-guanidino)-Phe (predicted inhibition constant, pH and temperature not specified in the publication); 0.0019 mM for Bz-Nle-homoHis-(3-guanidino)-Phe-Arg (predicted inhibition constant, pH and temperature not specified in the publication); 0.002 mM for Bz-Nle-(4-amino)-Phe-(3-guanidino)-Phe-Arg (predicted inhibition constant, pH and temperature not specified in the publication)
Names used: NS3 protease; NS3pro

Wu, H.; Bock, S.; Snitko, M.; Berger, T.; Weidner, T.; Holloway, S.; Kanitz, M.; Diederich, W.E.; Steuber, H.; Walter, C.; Hofmann, D.; Weissbrich, B.; Spannaus, R.; Acosta, E.G.; Bartenschlager, R.; Engels, B.; Schirmeister, T.; Bodem, J. Novel dengue virus NS2B/NS3 protease inhibitors (2015), Antimicrob. Agents Chemother., 59, 1100-1109.
Organisms: Dengue virus
Substrates and products: benzyloxycarbonyl-Gly-Arg-Arg-7-amido-4-methylcoumarin + H2O -> benzyloxycarbonyl-Gly-Arg-Arg + 7-amino-4-methylcoumarin (substrate of isoform DENV-2); PhAc-Lys-Arg-Arg-7-amido-4-methylcoumarin + H2O -> PhAc-Lys-Arg-Arg + 7-amino-4-methylcoumarin (substrate of isoform DENV-3)
Inhibitors (-): N-(6-nitro-2,3-dihydro-1,3-benzothiazol-2-yl)-2-([4-(trifluoromethyl)phenyl]sulfanyl)benzamide (EC50 value 0.1 microM); N-(6-nitro-2,3-dihydro-1,3-benzothiazol-2-yl)-3-[(4-nitrophenyl)sulfanyl]benzamide (EC50 value 0.3 microM)
IC50: 0.021 mM for N-(6-nitro-2,3-dihydro-1,3-benzothiazol-2-yl)-2-([4-(trifluoromethyl)phenyl]sulfanyl)benzamide (protease of serotype DENV-3, pH not specified in the publication, temperature not specified in the publication); 0.022 mM for N-(6-nitro-2,3-dihydro-1,3-benzothiazol-2-yl)-2-([4-(trifluoromethyl)phenyl]sulfanyl)benzamide (protease of serotype DENV-2, pH not specified in the publication, temperature not specified in the publication); 0.026 mM for N-(6-nitro-2,3-dihydro-1,3-benzothiazol-2-yl)-3-[(4-nitrophenyl)sulfanyl]benzamide (protease of serotype DENV-2, pH not specified in the publication, temperature not specified in the publication)

Verma, R.; Jatav, V.; Sharma, S. Identification of inhibitors of dengue virus (Denv1, Denv2 and Denv3) NS2B/NS3 serine protease: A molicular docking and simulation approach (2015), Asian J. Pharm. Clin. Res., 8, 287-292.
Organisms: Dengue virus
Inhibitors (-): 4-methylumbelliferyl-alpha-D-mannopyranoside (i.e. compound 4282211 of ZINC database, identified by molecular docking. Inhibitor can efficiently bind to the NS2b/NS3 protease without changing the conformation of the protein, most active inhibitor identified, acitve against serotypes DENV1, DENV2, DENV3)

Junaid, M.; Angsuthanasombat, C.; Wikberg, J.E.; Ali, N.; Katzenmeier, G. A straightforward experimental approach to expression, purification, refolding, and enzymatic analysis of recombinant dengue virus NS2B(H)-NS3pro protease (2013), Biochemistry (Moscow), 78, 920-924.
Organisms: Dengue virus
Substrates and products: acetyl-Nle-Lys-Arg-Arg-4-methylcoumarin 7-amide + H2O -> acetyl-Nle-Lys-Arg-Arg + 7-amino-4-methylcoumarin
KM: 0.1 mM for acetyl-Nle-Lys-Arg-Arg-4-methylcoumarin 7-amide (pH 9.5, 37°C)
kcat: 0.112 s-1 for acetyl-Nle-Lys-Arg-Arg-4-methylcoumarin 7-amide (pH 9.5, 37°C)
kcat/KM: 1.12 mM-1 s-1 for acetyl-Nle-Lys-Arg-Arg-4-methylcoumarin 7-amide (pH 9.5, 37°C)
Subunits: x * 37000, SDS-PAGE, intact NS2B(H)-NS3pro complex; dimer (1 * 21000 plus 1 * 10000, SDS-PAGE, corresponding to the NS3pro protease domain only, and the His-tagged NS2B(H) cofactor)
Molecular weight: 10000 Da (1 * 21000 plus 1 * 10000, SDS-PAGE, corresponding to the NS3pro protease domain only, and the His-tagged NS2B(H) cofactor); 21000 Da (1 * 21000 plus 1 * 10000, SDS-PAGE, corresponding to the NS3pro protease domain only, and the His-tagged NS2B(H) cofactor); 37000 Da (x * 37000, SDS-PAGE, intact NS2B(H)-NS3pro complex)
Cloning: expression of NS2B(H)-NS3pro complex in E.scherichiacoli
Purification: expression of NS2B(H)-NS3pro complex in E.scherichiacoli predominantly as insoluble protein and purification to 95% purity

Choksupmanee, O.; Hodge, K.; Katzenmeier, G.; Chimnaronk, S. Structural platform for the autolytic activity of an intact NS2B-NS3 protease complex from dengue virus (2012), Biochemistry, 51, 2840-2851.
Organisms: Dengue virus
Protein: type 2
Localisation: membrane
Variants: G148A (mutant exhibits impaired autolytic activity); K26A (mutant exhibits impaired autolytic activity); random mutagenesis study. Among 103 clones, 58 represent functionally inactive mutants. All tested alanine-substituted mutants exhibit impaired autolytic activity; S135A (inactive)
Cloning: protocol for the preparation of the full-length NS2B/NS3 complex from dengue serotype 2 virus by utilizing a Mistic-fusion expression cassette in Escherichia coli
Purification: protocol for the preparation of the full-length NS2B/NS3 complex from dengue serotype 2 virus by utilizing a Mistic-fusion expression cassette in Escherichia coli. The protease complex is successfully solubilized and stabilized from the bacterial membrane and purified with the use of foscholine-14 detergent. The detergent-solubilized protease complex retains autolytic activity and exists as a robust trimer, implying a molecular assembly in the membrane

Senthilvel, P.; Lavanya, P.; Kumar, K.M.; Swetha, R.; Anitha, P.; Bag, S.; Sarveswari, S.; Vijayakumar, V.; Ramaiah, S.; Anbarasu, A. Flavonoid from Carica papaya inhibits NS2B-NS3 protease and prevents Dengue 2 viral assembly (2013), Bioinformation, 9, 889-895.
Organisms: Dengue virus
Protein: type 2
Inhibitors (-): quercetin (molecular docking study. A total of six hydrogen bonds are formed, key residues are Asn152, Ala164, Lys74, Asn167, Leu149 and Gly87)
Crystal structure: molecular docking study using flavonoids rom Carica papaya. Highest binding energy is sen with quercetin

Liu, H.; Wu, R.; Sun, Y.; Ye, Y.; Chen, J.; Luo, X.; Shen, X.; Liu, H. Identification of novel thiadiazoloacrylamide analogues as inhibitors of dengue-2 virus NS2B/NS3 protease (2014), Bioorg. Med. Chem., 22, 6344-6352.
Organisms: Dengue virus
Protein: type 2
Inhibitors (-): (E)-N-(5-(benzylsulfanyl)-1,3,4-thiadiazol-2-yl)-2-cyano-3-(1-((2-cyanophenyl)methyl)-1H-indol-3-yl)prop-2-enamide; (E)-N-(5-(benzylsulfanyl)-1,3,4-thiadiazol-2-yl)-2-cyano-3-(1-((2-fluorophenyl)methyl)-1H-indol-3-yl)prop-2-enamide; (E)-N-(5-(benzylsulfanyl)-1,3,4-thiadiazol-2-yl)-2-cyano-3-(1-((4-fluorophenyl)methyl)-1H-indol-3-yl)prop-2-enamide
IC50: 0.0022 mM for (E)-N-(5-(benzylsulfanyl)-1,3,4-thiadiazol-2-yl)-2-cyano-3-(1-((4-fluorophenyl)methyl)-1H-indol-3-yl)prop-2-enamide (pH 8.5, 37°C); 0.0036 mM for (E)-N-(5-(benzylsulfanyl)-1,3,4-thiadiazol-2-yl)-2-cyano-3-(1-((2-fluorophenyl)methyl)-1H-indol-3-yl)prop-2-enamide (pH 8.5, 37°C)

de Sousa, L.R.; Wu, H.; Nebo, L.; Fernandes, J.B.; da Silva, M.F.; Kiefer, W.; Kanitz, M.; Bodem, J.; Diederich, W.E.; Schirmeister, T.; Vieira, P.C. Flavonoids as noncompetitive inhibitors of Dengue virus NS2B-NS3 protease: inhibition kinetics and docking studies (2015), Bioorg. Med. Chem., 23, 466-470.
Organisms: Dengue virus
Substrates and products: benzyloxycarbonyl-Gly-Arg-Arg-4-methylcoumarin 7-amide + H2O -> benzyloxycarbonyl-Gly-Arg-Arg + 7-amino-4-methylcoumarin
Inhibitors (-): agathisflavone (binds to a specific allosteric binding site of the enzyme); myricetin (binds to a specific allosteric binding site of the enzyme); quercetin (dissociation constant Kd is 0.02 microM)
Ki: 0.0047 mM for myricetin (serovar DENV2, pH 9.5, temperature not specified in the publication); 0.0111 mM for agathisflavone (serovar DENV2, pH 9.5, temperature not specified in the publication); 0.0153 mM for agathisflavone (serovar DENV3, pH 9.0, temperature not specified in the publication); 0.0199 mM for quercetin (serovar DENV3, pH 9.0, temperature not specified in the publication); 0.0227 mM for quercetin (serovar DENV2, pH 9.5, temperature not specified in the publication); 0.0257 mM for myricetin (serovar DENV3, pH 9.0, temperature not specified in the publication)
IC50: 0.0151 mM for agathisflavone (serovar DENV2, pH 9.5, temperature not specified in the publication); 0.0175 mM for agathisflavone (serovar DENV3, pH 9.0, temperature not specified in the publication); 0.0223 mM for myricetin (serovar DENV2, pH 9.5, temperature not specified in the publication); 0.0227 mM for quercetin (serovar DENV3, pH 9.0, temperature not specified in the publication); 0.0293 mM for myricetin (serovar DENV3, pH 9.0, temperature not specified in the publication); 0.0352 mM for quercetin (serovar DENV2, pH 9.5, temperature not specified in the publication)
KM: 0.143 mM for benzyloxycarbonyl-Gly-Arg-Arg-4-methylcoumarin 7-amide (serovar DENV2, pH 9.5, temperature not specified in the publication); 0.707 mM for benzyloxycarbonyl-Gly-Arg-Arg-4-methylcoumarin 7-amide (serovar DENV3, pH 9.0, temperature not specified in the publication)

Ang, M.J.; Yong, G.H.; Poulsen, A.; Then, S.W.; Li, Z.; Joy, J.; Hill, J.; Chia, C.S. Substrate-based peptidomimetic inhibitors of the Murray Valley encephalitis virus NS2B/NS3 serine protease: a P1-P4 SAR study (2013), Eur. J. Med. Chem., 68, 72-80.
Organisms: Murray Valley encephalitis virus
Inhibitors (-): N2-(biphenyl-3-ylacetyl)-L-lysyl-N-[(1-carbamimidoylpiperidin-4-yl)methyl]-L-lysinamide (C-terminal agmatine peptidomimetic inhibitor, competitive)
Ki: 0.0025 mM for N2-(biphenyl-3-ylacetyl)-L-lysyl-N-[(1-carbamimidoylpiperidin-4-yl)methyl]-L-lysinamide (pH 8.0, 25°C)
IC50: 0.0049 mM for N2-(biphenyl-3-ylacetyl)-L-lysyl-N-[(1-carbamimidoylpiperidin-4-yl)methyl]-L-lysinamide (pH 8.0, 25°C)

Chen, W.N.; Loscha, K.V.; Nitsche, C.; Graham, B.; Otting, G. The dengue virus NS2B-NS3 protease retains the closed conformation in the complex with BPTI (2014), FEBS Lett., 588, 2206-2211.
Organisms: Dengue virus
Protein: Q91H74 (type 2)
Inhibitors (-): Bovine pancreatic trypsin inhibitor (pseudocontact shifts from a lanthanide tag show that NS2Bc remains in the closed conformation also in the complex with)
Crystal structure: pseudocontact shifts from a lanthanide tag show that NS2Bc remains in the closed conformation also in the complex with bovine pancreatic trypsin inhibitor. The closed conformation is the best template for drug discovery